S-adenosylmethioninamine biosynthesis in Sulfurihydrogenibium sp. (strain YO3AOP1)

Class: Amine and polyamine biosynthesis

Sub-pathway: S-adenosylmethioninamine from S-adenosyl-L-methionine
Step 1 of 1: S-adenosylmethionine decarboxylase proenzyme, gene speH (SYO3AOP1_0324), UniProt B2V7P6, EC 4.1.1.50
  S-adenosyl-L-methionine + H(+) = S-adenosyl 3-(methylsulfanyl)propylamine + CO2 [RHEA:15981]
  Cofactors: pyruvate
  Evidence for the pathway: by sequence model
